diacylglycerol O-acyltransferase 2-like protein 6
KEGG ortholog K11172
Symbol: DGAT2L6
EC: 2.3.1.-

Functional classification:
KEGG Orthology (KO) > Not Included in Pathway or Brite > Unclassified: metabolism > Enzymes with EC numbers

Genes in model organisms:
Homo sapiens (human): DGAT2L6
Mus musculus (house mouse): Dgat2l6
Rattus norvegicus (rat): Dgat2l6

References:
Turkish AR et al. Identification of two novel human acyl-CoA wax alcohol acyltransferases: members of the diacylglycerol acyltransferase 2 (DGAT2) gene superfamily. J Biol Chem 280:14755-64 (2005) doi:10.1074/jbc.M500025200
